Scheme representing the metabolic scenario in wheat endosperm involving np-Ga3PDHase and SnRK1
Nonphosphorylating Glyceraldehyde-3-Phosphate Dehydrogenase Is Phosphorylated in Wheat Endosperm at Serine-404 by an SNF1-Related Protein Kinase Allosterically Inhibited by Ribose-5-Phosphate. Claudia Vanesa Piattoni, et al. Plant Physiol. 2011 Jul;156(3):1337-1350. PMC3135918, F11

Scheme representing the metabolic scenario in wheat endosperm involving np-Ga3PDHase and SnRK1. Suc transported through the phloem enters the heterotrophic cell to provide carbon and energy requirements. Glc6P, positioned in the middle, is a key point of carbon partitioning in wheat endosperm metabolism. Glc6P can be transported inside the plastid to fuel carbon reserve synthesis (mainly starch) or alternatively the OPPP metabolism. Alternatively, Glc6P can be metabolized in the cytosol by oxidation through the glycolytic pathway or an incomplete OPPP. Glycolysis cans supply energy and building blocks for anabolic routes as well as to fuel carbon for respiration inside the mitochondria. In the cytosolic pathway, triose-P partitioning is a key metabolic step where Ga3P can be used to produce ATP or NADPH. HPT, Hexose-P translocator of the plastid envelope; XPT, xylulose-5-P translocator of the plastid envelope; PGK, 3PGA kinase; Ga3PDHase, phosphorylating Ga3P dehydrogenase; PK, pyruvate kinase; SnRK1, SNF-1 related protein kinase 1.
